NLRP7 inflammasome
Homo sapiens, CORUM

The NLRP7 inflammasome is induced in response to microbial acylated lipopeptides and promotes caspase-1-dependent IL-1beta and IL-18 maturation in human macrophages to restrict bacterial replication.

Synonyms: CASP1-NLRP7-PYCARD complex
Functions: pattern recognition receptor signaling pathway; positive regulation of interleukin-1 beta production; positive regulation of interleukin-18 production; defense response to bacterium; innate immune response; regulation of inflammatory response; canonical inflammasome complex; cytokine precursor processing
Cell line: HEK293 cells
Purification: anti tag coimmunoprecipitation; molecular sieving; fluorescence microscopy
Reference: PMID 22361007

Subunits (3):
- CASP1 (caspase 1): Caspase-1
- NLRP7 (NLR family pyrin domain containing 7): NACHT, LRR and PYD domains-containing protein 7
- PYCARD (PYD and CARD domain containing): Apoptosis-associated speck-like protein containing a CARD
